Type: synthetic organic

Targets:
δ receptor [OPRD1] (antagonist; pKi 8.9; human; PMID 9686407)
κ receptor [OPRK1] (antagonist; pKi 9.7; human; PMID 9686407)
μ receptor [OPRM1] (antagonist; pKi 10.0; human; PMID 9686407)

Ligand: quadazocine